Organism: Candida albicans (strain SC5314 / ATCC MYA-2876) (Yeast)

Member: tRNA (guanine-N(7)-)-methyltransferase, gene TRM8 (CAALFM_C404810CA), UniProt Q5A692, EC 2.1.1.33
  guanosine(46) in tRNA + S-adenosyl-L-methionine = N(7)-methylguanosine(46) in tRNA + S-adenosyl-L-homocysteine [RHEA:42708]
  Location: Nucleus
  Function: Catalyzes the formation of N(7)-methylguanine at position 46 (m7G46) in tRNA.
  Evidence for the pathway: by sequence model
Member: tRNA (guanine-N(7)-)-methyltransferase non-catalytic subunit TRM82, gene TRM82 (CAALFM_C702340CA), UniProt Q5AH60
  Location: Nucleus
  Function: Required for the formation of N(7)-methylguanine at position 46 (m7G46) in tRNA. In the complex, it is required to stabilize and induce conformational changes of the catalytic subunit.
  Evidence for the pathway: by sequence model

Pathway: N(7)-methylguanine-tRNA biosynthesis (trna modification) in Candida albicans (strain SC5314 / ATCC MYA-2876) (Yeast).
